Text mining of the figure suggests these Homo sapiens genes: ELANE, PLCG1, PIK3CA, EDNRA, MYLK, ADRB2, CACNA1C, MYL9, MAPK3, MAPK14, PPARG, NOS2, CFTR, CHRM2, CACNA1D, SON, SRC, REL, PRKCA, PRKCB, CACNA1A, CAMK2B, PRKACA, ACHE, PTK2, PIK3CG, PRKCD

Caption: Network interaction analysis of bioactive compounds of C. sativus seeds with target disease proteins (C-T-D), compound target pathway (C-T-P) network interaction KEGG and GO biological process pathways.
Paper: Cucumis sativus L. Seeds Ameliorate Muscular Spasm-Induced Gastrointestinal and Respiratory Disorders by Simultaneously Inhibiting Calcium Mediated Signaling Pathway. Muqeet Wahid, et al. Pharmaceuticals (Basel). 2021 Nov;14(11):1197. PMC8624829, F4
Pathway figure: Cucumis sativus L. Seeds Ameliorate Muscular Spasm-Induced Gastrointestinal and Respiratory Disorders by Simultaneously Inhibiting Calcium Mediated Signaling Pathway
